hsa-miR-6085
Mus musculus, miRTarBase

Content: experimentally tested microRNA to target interactions; genes are those of the organism named

Weak evidence from HITS-CLIP聽, PMID 24038734 (1):
- Map1b (microtubule-associated protein 1B)
